NAD(P)H oxidase (H2O-forming)
EC 1.6.3.2
Class: Oxidoreductases > Acting on NADH or NADPH > With oxygen as acceptor
Systematic name: NAD(P)H:oxygen oxidoreductase (H2O-forming)

Reaction
* 2 NAD(P)H + 2 H+ + O2 = 2 NAD(P)+ + 2 H2O

Reactions in KEGG
* 2 NADH + 2 H+ + Oxygen <=> 2 NAD+ + 2 H2O (R10517)
* 2 NADPH + 2 H+ + Oxygen <=> 2 NADP+ + 2 H2O (R10518)

Substrates
* NADH; NADPH; H+; O2

Products
* NAD+; NADP+; H2O

Comment
* A flavoprotein (FAD). NADPH is a better substrate than NADH [1,3]. By removal of oxygen the enzyme is involved in aerobic tolerance in the thermophilic anaerobic archaeon Thermococcus profundus and in Giardia intestinalis, a microaerophilic single-celled parasite of the order Diplomonadida.

History
* EC 1.6.3.2 created 2013

References
* Brown DM et al. A H2O-producing NADH oxidase from the protozoan parasite Giardia duodenalis. Eur J Biochem 241:155-61 (1996) PMID:8898901
* Li L and Wang CC. A likely molecular basis of the susceptibility of Giardia lamblia towards oxygen. Mol Microbiol 59:202-11 (2006) PMID:16359329
* Jia B et al. Hexameric ring structure of a thermophilic archaeon NADH oxidase that produces predominantly H2O. FEBS J 275:5355-66 (2008) PMID:18959761
* Jia B et al. An archaeal NADH oxidase causes damage to both proteins and nucleic acids under oxidative stress. Mol Cells 29:363-71 (2010) PMID:20213313
